A KEGG ortholog group

Functional classification
KEGG Orthology (KO) > Brite Hierarchies > Protein families: signaling and cellular processes > Domain-containing proteins not elsewhere classified
Domain-containing proteins not elsewhere classified > Src homology (SH) domain-containing proteins > Other SH2 and SH3-containing proteins

Name of this ortholog: SH3 and cysteine-rich domain-containing protein
KEGG ortholog K23711
Symbol: STAC

Genes in model organisms
Homo sapiens (human): STAC
Mus musculus (house mouse): Stac
Rattus norvegicus (rat): Stac
Danio rerio (zebrafish): stac

Cross-references
TC: 8.A.34.1.2

References
Suzuki H et al. Stac, a novel neuron-specific protein with cysteine-rich and SH3 domains. Biochem Biophys Res Commun 229:902-9 (1996) PMID:8954993
